sbd (ZFIN:ZDB-GENE-070117-2337)
GO-CAM causal activity model. Organism: Danio rerio.

Annotated activities:
- ZDB-GENE-070117-2337 acts causally upstream of or within brain morphogenesis [mutant phenotype: PMID 9007241]